Compound: 3-Iodo-L-tyrosine
KEGG compound C02515

Properties
Formula: C9H10INO3
Exact mass: 306.9705
Mol weight: 307.08

Reactions
Hydroiodic acid + 3-Iodo-L-tyrosine <=> Iodine + L-Tyrosine (R03539, EC 1.11.1.8)
3-Iodo-L-tyrosine + 3,5-Diiodo-L-tyrosine + Hydrogen peroxide <=> Triiodothyronine + Dehydroalanine + 2 H2O (R03953, EC 1.11.1.8)
Hydroiodic acid + 3,5-Diiodo-L-tyrosine <=> 3-Iodo-L-tyrosine + Iodine (R03973, EC 1.11.1.8)
L-Tyrosine + NADP+ + Iodide <=> 3-Iodo-L-tyrosine + NADPH (R09521, EC 1.21.1.1)
3-Iodo-L-tyrosine + NADP+ + Iodide <=> 3,5-Diiodo-L-tyrosine + NADPH (R09522, EC 1.21.1.1)

Pathways
Tyrosine metabolism (map00350)
Metabolic pathways (map01100)
Thyroid hormone synthesis (map04918)

Modules
Thyroid hormone biosynthesis, tyrosine => triiodothyronine/thyroxine (M00043)

Networks
TRH-TSH-TH signaling (nt06322)

Classification
Compounds with biological roles > Peptides > Amino acids > Other amino acids

Cross-references
CAS: 70-78-0
PubChem: 5525
ChEBI: 27847
PDB-CCD: IYR[PDBj]
J-GLOBAL: J4.880A
